Kinetic measurements of one enzymatic reaction
Pyrococcus horikoshii: amino-acid racemase (EC 5.1.1.10), PH0138 (O57878). Source: First characterization of an archaeal amino acid racemase with broad substrate specificity from the hyperthermophile Pyrococcus horikoshii OT-3 (PMID 28343923).
  forward direction; cofactor Pyridoxal phosphate; rate law Michaelis-Menten; recombinant; 80 °C; Km(L-Tryptophan) 0.00584 ± 0.000619 M, concentration(Pyridoxal phosphate) 4e-05 M, Vmax 0.0001538 ± 8.7e-06 mol s^-1 g^-1, concentration(unknown compound) 0.01 mg/ml, concentration(L-Tryptophan) 0.0008 to 0.008 M, kcat/Km(L-Tryptophan) 2390 ± 288 M^-1 s^-1
  reverse direction; cofactor Pyridoxal phosphate; rate law Michaelis-Menten; recombinant; 80 °C; Km(D-Tryptophan) 0.00168 ± 0.000176 M, Vmax 2.417e-05 ± 8.4e-07 mol s^-1 g^-1, concentration(D-Tryptophan) 0.0008 to 0.008 M, concentration(unknown compound) 0.01 mg/ml, concentration(Pyridoxal phosphate) 4e-05 M, kcat/Km(D-Tryptophan) 1310 ± 144 M^-1 s^-1

Reaction: L-Tryptophan <-> D-Tryptophan (SABIO-RK)